Pathway figure: Aloe‐emodin targeting FOXC2 disrupts NETs formation and subsequent EMT‐mediated postoperative peritoneal adhesion through TGF‐B1‐Smad2/3 pathway
Paper: Aloe‐Emodin Targeting FOXC2 Disrupts NETs Formation and EMT‐Driven Postoperative Peritoneal Adhesion Through TGF‐β1‐Smad2/3 Pathway. Lili Yang, et al. Adv Sci (Weinh). 2025 Dec;12(48). PMC12752568, F10
Automatic matches of the figure's words to Homo sapiens gene names (unchecked): TGFB1, SMAD3, SMAD2, CDH1, FOXC2

Caption: Schematic illustration of aloe‐emodin targeting FOXC2 disrupts NETs formation and subsequent EMT‐mediated postoperative peritoneal adhesion through TGF‐β1‐Smad2/3 pathway. Figures were created using Biorender.com (https://biorender.com/)
